Curated chemical-gene interactions, Comparative Toxicogenomics Database
Organism: Homo sapiens

The compound results in decreased activity of protein:
- CA1, CA2 (PMID 11430635)
- CA12, CA9 (PMID 21851094)

The compound results in decreased expression of protein:
- AQP1 (PMID 17219999)

The compound affects the expression of mRNA:
- ARHGAP45 (PMID 25811541)

The compound results in increased expression of protein:
- UMOD (PMID 2655449)

Interactions in context:
- the compound binds to and results in decreased activity of CA1 protein (PMID 17826101, 28251759)
- Indomethacin inhibits the reaction [the compound results in decreased activity of CA1 protein] (PMID 11430635)
- the compound binds to and results in decreased activity of CA12 protein (PMID 28251759)
- the compound binds to and results in decreased activity of CA13 protein (PMID 28251759)
- the compound binds to and results in decreased activity of CA14 protein (PMID 28251759)
- the compound binds to and results in decreased activity of CA2 protein (PMID 17826101, 28251759)
- Indomethacin inhibits the reaction [the compound results in decreased activity of CA2 protein] (PMID 11430635)
- the compound binds to and results in decreased activity of CA3 protein (PMID 17826101)
- the compound binds to and results in decreased activity of CA4 protein (PMID 28251759)
- the compound binds to and results in decreased activity of CA5A protein (PMID 28251759)
- the compound binds to and results in decreased activity of CA5B protein (PMID 28251759)
- the compound binds to and results in decreased activity of CA6 protein (PMID 28251759)
- the compound binds to and results in decreased activity of CA7 protein (PMID 28251759)
- the compound binds to and results in decreased activity of CA9 protein (PMID 28251759)
- the compound promotes the reaction [bleomycetin results in increased activity of CASP3 protein] (PMID 21040473)

Effects on cell and tissue processes:
- the compound results in increased apoptotic process, in Hep G2 Cells (PMID 17219999)
- the compound affects cellular calcium ion homeostasis, in Neurons, Cell Line, Tumor (PMID 34748853)
- [the compound affects cellular calcium ion homeostasis] which results in increased abundance of Calcium, in Neurons, Cell Line, Tumor (PMID 34748853)
- the compound results in decreased cellular metabolic process, in Neurons, Cell Line, Tumor (PMID 34748853)
- the compound results in increased positive regulation of urine volume, in Kidney (PMID 16772765)
- the compound affects reactive oxygen species metabolic process, in Neurons, Cell Line, Tumor (PMID 34748853)
- [the compound affects reactive oxygen species metabolic process] which results in increased abundance of Reactive Oxygen Species, in Neurons, Cell Line, Tumor (PMID 34748853)
- the compound results in increased vasodilation, in Brain (PMID 6869033)

Compound: Acetazolamide (MeSH D000086)
